Pathway figure: Targeting immunometabolism by active ingredients derived from traditional Chinese medicines for treatment of rheumatoid arthritis
Paper: Targeting immunometabolism by active ingredients derived from traditional Chinese medicines for treatment of rheumatoid arthritis. Yu-fei He, et al. Chin Herb Med. 2021 Oct;13(4):451-460. PMC9476673, F3
Possible Homo sapiens genes, matched automatically to the figure's text: HK2, ABCG1, ABCA1, CS, OGDH, SLC7A5, SLC1A5

Caption: Potential immune metabolic targets with natural compounds. GLUT1, glucose transporter 1; HK, hexokinase; PPP, pentose phosphate pathway; PKM2, pyruvate kinase muscle variant; CPT1, carnitine palmitoyltransferase 1; SR-BI, scavenger receptor class B member I; ABCA1, ATP-binding cassette transporter A1; ABCG1, ATP‐binding cassette transporter G1; ACC1, Acetyl-CoA carboxylase; CS, Citrate synthase; OGDH, α-ketoglutarate dehydrogenase.
